Curated chemical-gene interactions, Comparative Toxicogenomics Database
Organism: Caenorhabditis elegans

Interactions in context:
- the compound results in decreased activity of [UNC-49 protein alternative form binds to UNC-49 protein alternative form] (PMID 12642390)

Compound: Penicillin G (MeSH D010400)
